# COL4A3BP (Ceramide transfer protein, Q6VVX2), Cricetulus griseus

Lipid metabolism enzyme curated in SwissLipids (SLP:000001549). Curated reactions: 1.

- N-(hexadecanoyl)-sphing-4-enine => N-(hexadecanoyl)-sphing-4-enine [RHEA:45721]